# NPIPB15
Organism: Homo sapiens
Identifier: A6NHN6
Protein name: Nuclear pore complex-interacting protein family member B15

Regulation collected from pathway and interaction resources:
E2F4 (Transcription factor E2F4) regulates transcription of NPIPB15 [HTRIdb; PMID 17531812]

Intercellular roles and location: ecm, secreted, transmembrane